MNXR164554: reaction in the MetaNetX namespace

Reaction: H(+) + iron(III)-[(2,3-dihydroxybenzoylserine)2] complex + H2O = Fe(III)-[N-(2,3-dihydroxybenzoyl)-L-serine] + N-(2,3-dihydroxybenzoyl)-L-serine
Mass and charge balanced.
Compounds:
- H(+) (MNXM1; mnx:PROTON), H, charge 1, SMILES [H+]
- iron(III)-[(2,3-dihydroxybenzoylserine)2] complex (MNXM819174; metacycM:CPD-21612), C20H15FeN2O11, charge -2, SMILES O=C1N[C@@H](CO)C(=O)OC[C@H](C(=O)[O-])NC(=O)C2=C3O[Fe-]4(OC5=CC=CC1=C5O4)OC3=CC=C2
- H2O (WATER; mnx:WATER), H2O, charge 0, SMILES [H]O[H]
- Fe(III)-[N-(2,3-dihydroxybenzoyl)-L-serine] (MNXM512047; chebi:143010), C10H8FeNO6, charge 0, SMILES O=C(N[C@@H](CO)C(=O)[O-])C1=C2O[Fe+]OC2=CC=C1
- N-(2,3-dihydroxybenzoyl)-L-serine (MNXM729151; chebi:58154), C10H10NO6, charge -1, SMILES O=C(N[C@@H](CO)C(=O)[O-])C1=CC=CC(O)=C1O

The same reaction in each source database:
- MetaCyc RXN-20024: iron(III)-[(2,3-dihydroxybenzoylserine)2] complex + H2O + H+ => iron(III)-[N-(2,3-dihydroxybenzoyl)-L-serine] complex + N-(2,3-dihydroxybenzoyl)-L-serine
